MNXR168587: Fatty-acid--CoA ligase

Reaction: (4Z,7Z,10Z,13Z,16Z,19Z)-docosahexaenoyl-CoA (MNXM1104405) + diphosphate (MNXM11) + AMP (MNXM728294) = ATP (MNXM3) + (4Z,7Z,10Z,13Z,16Z,19Z)-docosahexaenoate (MNXM7161) + CoA (MNXM727276)
Mass and charge balanced.
Compounds:
- (4Z,7Z,10Z,13Z,16Z,19Z)-docosahexaenoyl-CoA (MNXM1104405; chebi:74298), C43H62N7O17P3S, charge -4, SMILES CC/C=C\C/C=C\C/C=C\C/C=C\C/C=C\C/C=C\CCC(=O)SCCNC(=O)CCNC(=O)[C@H](O)C(C)(C)COP(=O)([O-])OP(=O)([O-])OC[C@H]1O[C@@H](N2C=NC3=C2N=CN=C3N)[C@H](O)[C@@H]1OP(=O)([O-])[O-]
- diphosphate (MNXM11; chebi:33019), HO7P2, charge -3, SMILES [H]OP(=O)([O-])OP(=O)([O-])[O-]
- AMP (MNXM728294; chebi:456215), C10H12N5O7P, charge -2, SMILES NC1=NC=NC2=C1N=CN2[C@@H]1O[C@H](COP(=O)([O-])[O-])[C@@H](O)[C@H]1O
- ATP (MNXM3; chebi:30616), C10H12N5O13P3, charge -4, SMILES NC1=NC=NC2=C1N=CN2[C@@H]1O[C@H](COP(=O)([O-])OP(=O)([O-])OP(=O)([O-])[O-])[C@@H](O)[C@H]1O
- (4Z,7Z,10Z,13Z,16Z,19Z)-docosahexaenoate (MNXM7161; chebi:77016), C22H31O2, charge -1, SMILES CC/C=C\C/C=C\C/C=C\C/C=C\C/C=C\C/C=C\CCC(=O)[O-]
- CoA (MNXM727276; chebi:57287), C21H32N7O16P3S, charge -4, SMILES CC(C)(COP(=O)([O-])OP(=O)([O-])OC[C@H]1O[C@@H](N2C=NC3=C2N=CN=C3N)[C@H](O)[C@@H]1OP(=O)([O-])[O-])[C@@H](O)C(=O)NCCC(=O)NCCS
EC numbers: 6.2.1.15 (arachidonate--CoA ligase)

The same reaction in each source database:
- BiGG FACOAL226 (Fatty-acid--CoA ligase): AMP C10H12N5O7P + Diphosphate + Cervonyl coenzyme A = ATP C10H12N5O13P3 + Coenzyme A + Cervonic acid, C22:6 n-3
- BiGG FACOAL_C226_x (Long chain acyl-CoA synthetase (22:6(4Z,7Z,10Z,13Z,16Z,19Z))): AMP C10H12N5O7P + Diphosphate + Cervonyl coenzyme A = ATP C10H12N5O13P3 + Coenzyme A + Cervonic acid, C22:6 n-3
- BiGG HMR_2988 (Long-Chain-Fatty-Acid Coenzyme A Ligase): AMP C10H12N5O7P + Diphosphate + Cervonyl coenzyme A = Coenzyme A + ATP C10H12N5O13P3 + Cervonic acid, C22:6 n-3
- MetaCyc RXN-21762: (4Z,7Z,10Z,13Z,16Z,19Z)-docosahexaenoate + coenzyme A + ATP => (4Z,7Z,10Z,13Z,16Z,19Z)-docosahexaenoyl-CoA + diphosphate + AMP
- Rhea 44932: (4Z,7Z,10Z,13Z,16Z,19Z)-docosahexaenoate + ATP + CoA = (4Z,7Z,10Z,13Z,16Z,19Z)-docosahexaenoyl-CoA + AMP + diphosphate
- VMH FACOAL226: ATP + Coenzyme A + cervonic acid, C22:6 n-3 => AMP + Diphosphate + cervonyl coenzyme A
- VMH HMR_2988: ATP + Coenzyme A + cervonic acid, C22:6 n-3 => AMP + Diphosphate + cervonyl coenzyme A
